Reactions and enzymes of one metabolic pathway
1. CMP-N-acetylneuraminate + beta-D-galactosyl-(1->3)-N-acetyl-alpha-D-galactosaminyl-R = CMP + alpha-N-acetylneuraminyl-(2->3)-beta-D-galactosyl-(1->3)-N-acetyl-alpha-D-galactosaminyl-R
   enzyme: beta-galactoside alpha-2,3-sialyltransferase (EC 2.4.3.4) [Homo sapiens ST3GAL1, ST3GAL2, ST3GAL4; Mus musculus St3gal1, St3gal2, St3gal4]
   note: natural substrates, generic, protein
   ids: KEGG R04590,R05913; MetaCyc 2.4.99.3-RXN; BRENDA BR47503,BS461564
2. CMP-N-acetylneuraminate + Tn antigen <=> CMP + Sialyl-Tn antigen
   enzyme: alpha-N-acetylgalactosaminide alpha-2,6-sialyltransferase (EC 2.4.3.3) [Homo sapiens ST6GALNAC1, ST6GALNAC2; Mus musculus St6galnac1, St6galnac2]
   note: natural substrates, protein
   ids: KEGG R05911; MetaCyc RXN-18288
3. CMP-N-acetylneuraminate + alpha-Neu5Ac-(2->3)-beta-D-Gal-(1->3)-alpha-D-GalNAc-1-Ser/Thr <=> CMP + alpha-Neu5Ac-(2->3)-beta-D-Gal-(1->3)-[alpha-Neu5Ac-(2->6)]-alpha-D-GalNAc-1-Ser/Thr
   enzyme: alpha-N-acetylgalactosaminide alpha-2,6-sialyltransferase (EC 2.4.3.3) [Homo sapiens ST6GALNAC1, ST6GALNAC2; Mus musculus St6galnac1, St6galnac2]; alpha-N-acetylneuraminyl-2,3-beta-galactosyl-1,3-N-acetylgalactosaminide 6-alpha-sialyltransferase (EC 2.4.3.7) [Homo sapiens ST6GALNAC3, ST6GALNAC4; Mus musculus St6galnac3, St6galnac4]
   note: natural substrates, generic
   ids: KEGG R05914
4. UDP-N-acetyl-D-glucosamine + N-acetyl-beta-D-glucosaminyl-(1->3)-N-acetyl-D-galactosaminyl-R = UDP + N-acetyl-beta-D-glucosaminyl-(1->6)-[N-acetyl-beta-D-glucosaminyl-(1->3)]-N-acetyl-D-galactosaminyl-R
   enzyme: beta-1,3-galactosyl-O-glycosyl-glycoprotein beta-1,6-N-acetylglucosaminyltransferase (EC 2.4.1.102) [Homo sapiens GCNT1, GCNT3, GCNT4; Mus musculus Gcnt1, Gcnt3, Gcnt4]; acetylgalactosaminyl-O-glycosyl-glycoprotein beta-1,6-N-acetylglucosaminyltransferase (EC 2.4.1.148) [Homo sapiens GCNT3; Mus musculus Gcnt3]
   note: natural substrates
   ids: KEGG R03514,R05915; MetaCyc 2.4.1.148-RXN; BRENDA BR47528
5. UDP-N-acetyl-D-glucosamine + beta-D-galactosyl-1,3-N-acetyl-D-galactosaminyl-R = UDP + beta-D-galactosyl-1,3-(N-acetyl-beta-D-glucosaminyl-1,6)-N-acetyl-D-galactosaminyl-R
   enzyme: beta-1,3-galactosyl-O-glycosyl-glycoprotein beta-1,6-N-acetylglucosaminyltransferase (EC 2.4.1.102) [Homo sapiens GCNT1, GCNT3, GCNT4; Mus musculus Gcnt1, Gcnt3, Gcnt4]; beta-1,3-galactosyl-O-glycosyl-glycoprotein beta-1,3-N-acetylglucosaminyltransferase (EC 2.4.1.146) [Homo sapiens B3GNT3; Mus musculus B3gnt3]
   note: natural substrates, generic
   ids: KEGG R04575,R05912; BRENDA BS355130
6. UDP-N-acetyl-D-glucosamine + Tn antigen <=> UDP + beta-D-GlcNAc-(1->6)-alpha-D-GalNAc-1-Ser/Thr
   enzyme: beta-1,3-galactosyl-O-glycosyl-glycoprotein beta-1,6-N-acetylglucosaminyltransferase (EC 2.4.1.102) [Homo sapiens GCNT1, GCNT3, GCNT4; Mus musculus Gcnt1, Gcnt3, Gcnt4]; acetylgalactosaminyl-O-glycosyl-glycoprotein beta-1,6-N-acetylglucosaminyltransferase (EC 2.4.1.148) [Homo sapiens GCNT3; Mus musculus Gcnt3]
   note: natural substrates, generic, polymer, protein
   ids: KEGG R05910
7. UDP-alpha-D-galactose + N-acetyl-alpha-D-galactosaminyl-R = UDP + beta-D-galactosyl-(1->3)-N-acetyl-alpha-D-galactosaminyl-R
   enzyme: N-acetylgalactosaminide beta-1,3-galactosyltransferase (EC 2.4.1.122) [Homo sapiens C1GALT1; Mus musculus C1galt1]
   note: natural substrates, protein
   ids: KEGG R05908; MetaCyc 2.4.1.122-RXN; BRENDA BR47531,BS355181
8. UDP-N-acetyl-alpha-D-glucosamine + N-Acetyl-alpha-D-galactosaminyl-polypeptide <=> UDP + N-Acetyl-beta-D-glucosaminyl-(1->3)-N-acetyl-D-galactosaminyl-R
   enzyme: acetylgalactosaminyl-O-glycosyl-glycoprotein beta-1,3-N-acetylglucosaminyltransferase (EC 2.4.1.147) [Homo sapiens B3GNT6; Mus musculus B3gnt6]
   note: natural substrates, protein
   ids: KEGG R03513,R05909; MetaCyc 2.4.1.147-RXN
9. UDP-N-acetyl-D-galactosamine + [Protein]-L-serine <=> UDP + Tn antigen
   enzyme: polypeptide N-acetylgalactosaminyltransferase (EC 2.4.1.41) [Homo sapiens GALNT1, GALNT2, GALNT3, GALNT4, GALNT5, GALNT6, GALNT7, GALNT8, GALNT9, GALNT10, GALNT11, GALNT12; Mus musculus Galnt1, Galnt2, Galnt3, Galnt4, Galnt5, Galnt6, Galnt7, Galnt10, Galnt11, Galnt12, Galnt13, Galnt14]
   note: natural substrates, generic, polymer, protein
   ids: KEGG R05907
10. UDP-D-galactose + beta-D-GlcNAc-(1->6)-alpha-D-GalNAc-1-Ser/Thr <=> UDP + beta-D-Gal-(1->4)-beta-D-GlcNAc-(1->6)-alpha-D-GalNAc-1-Ser/Thr
   enzyme:  (EC 2.4.1)
   note: natural substrates
   ids: KEGG R07628
Gene names in square brackets are Swiss-Prot proteins with that EC number.

Pathway: Mucin type O-glycan biosynthesis (KEGG pathway; reactions matched in BKMS-react)